Gluconeogenesis in Hydrogenovibrio crunogenus (strain DSM 25203 / XCL-2) (Thiomicrospira crunogena)

Class: Carbohydrate biosynthesis

Member: Fructose-1,6-bisphosphatase class 1, gene fbp (Tcr_1495), UniProt Q31FI6, EC 3.1.3.11
  beta-D-fructose 1,6-bisphosphate + H2O = beta-D-fructose 6-phosphate + phosphate [RHEA:11064]
  Cofactors: Mg(2+)
  Location: Cytoplasm
  Evidence for the pathway: by sequence model
Member: Glucose-6-phosphate isomerase, gene pgi (Tcr_0608), UniProt Q31I19, EC 5.3.1.9
  alpha-D-glucose 6-phosphate = beta-D-fructose 6-phosphate [RHEA:11816]
  Location: Cytoplasm
  Evidence for the pathway: by sequence model
Member: Triosephosphate isomerase, gene tpiA (Tcr_0815), UniProt Q31HG2, EC 5.3.1.1
  D-glyceraldehyde 3-phosphate = dihydroxyacetone phosphate [RHEA:18585]
  Location: Cytoplasm
  Function: Involved in the gluconeogenesis. Catalyzes stereospecifically the conversion of dihydroxyacetone phosphate (DHAP) to D-glyceraldehyde-3-phosphate (G3P).
  Evidence for the pathway: by sequence model
